Model for NG2 ICD-mediated intracellular signaling in OPCs
The Intracellular Cleavage Product of the NG2 Proteoglycan Modulates Translation and Cell-Cycle Kinetics via Effects on mTORC1/FMRP Signaling. Tanmoyita Nayak, et al. Front Cell Neurosci. 2018;12:231. PMC6090502, F9

Model for NG2 ICD-mediated intracellular signaling in OPCs. (A) We propose the signaling pathway shown for OPCs, based on our previous NG2 cleavage study (Sakry et al., ; Sakry and Trotter, ) and the present NG2 ICD overexpression and NG2 knock-down study (highlighted in part B). The mTOR pathway shown has been suggested by Bhattacharya et al. () for neurons (without NG2 signaling). In OPCs, NG2 full-length (FL) protein undergoes regulated intramembrane proteolysis (RIP) leading to the release of an ectodomain into the extracellular matrix (ECM) and generation of a c-terminal fragment (CTF) by α-secretase activity. γ-secretase activity on the NG2 CTF releases the NG2 intracellular domain (ICD) into the cytoplasm. This NG2 cleavage occurs constitutively in OPCs and can be increased by neuronal activity (Sakry et al., ). Under normal conditions, FMRP, which is a translation repressor and target of the mTOR-S6K1 signaling cascade, binds to eEF2 on ribosomal subunits and stalls translation, as suggested for neurons (Bhattacharya et al., ). (B) Increased NG2 cleavage generates an increased amount of NG2 ICD by γ-secretase activity. NG2 ICD overexpression mimics an increase in products of intracellular NG2 cleavage, elevating levels of phosphorylated (active) p-mTOR/p-S6K1/p-eIF4B, all known downstream components of the mTORC1 signal cascade, and thus indicating an increase in p-eIF4B dependent translation initiation. P-S6K1 phosphorylates and inactivates eEF2K leading to increased levels of active eEF2 protein favoring translation elongation. Increasing levels of NG2 ICD resulted in a higher levels of eEF2 and a reduction of FMRP protein, leading to a reduction of stalled FMRP-eEF2 complexes and relieving translation inhibition. These combined effects on the signaling cascade favor the observed mTORC1-dependent increase of overall translation in OPCs (Figures ) after ICD overexpression. A reduction of NG2 protein level in primary OPCs leads to a reduction of the total translation rate (Figures ).

Candidate Homo sapiens genes, from OCR of the figure and alias matching: MTOR, EEF2K, EIF4B, EEF2, PC, AR
